Equation: N(omega)-(1-hydroxy-2-oxopropyl)-L-arginyl-[protein] + H2O = lactate + L-arginyl-[protein] + H(+)
Left side:
- N(omega)-(1-hydroxy-2-oxopropyl)-L-arginyl-[protein]: GENERIC:12428; reactive part N(omega)-(1-hydroxy-2-oxopropyl)-L-arginine residue (CHEBI:131708)
- H2O [water]: CHEBI:15377; formula H2O, charge 0; SMILES O
Right side:
- lactate: CHEBI:24996; formula C3H5O3, charge -1; SMILES CC(O)C(=O)[O-]
- L-arginyl-[protein]: GENERIC:10532; reactive part L-arginine residue (CHEBI:29965)
- H(+) [hydron]: CHEBI:15378; formula H, charge 1; SMILES [H+]
Reaction SMILES (left to right): *N[C@@H](CCCNC(=[NH2+])NC(O)C(C)=O)C(*)=O.[H]O[H]>>CC(O)C(=O)[O-].*N[C@@H](CCCNC(N)=[NH2+])C(*)=O.[H+]
Status: approved, chemically balanced.

Enzymes curated in Swiss-Prot (56 proteins, 54 organisms):
- Escherichia coli (strain K12): hchA (P31658; experimental; PMID:26102038, PMID:26774339); yhbO (P45470; curator inference; PMID:26774339); yajL (Q46948; curator inference; PMID:26774339)
- Homo sapiens (Human): PARK7 (Q99497; experimental; PMID:25416785)
- Bos taurus (Bovine): PARK7 (Q5E946; by similarity)
- Chlorocebus aethiops (Green monkey) (Cercopithecus aethiops): PARK7 (Q95LI9; by similarity)
- Danio rerio (Zebrafish) (Brachydanio rerio): park7 (Q5XJ36; by similarity)
- Escherichia coli (strain 55989 / EAEC): hchA (B7L8Y4; by sequence model)
- Escherichia coli (strain ATCC 8739 / DSM 1576 / NBRC 3972 / NCIMB 8545 / WDCM 00012 / Crooks): hchA (B1IZU5; by sequence model)
- Escherichia coli (strain K12 / DH10B): hchA (B1X6B7; by sequence model)
- Escherichia coli (strain K12 / MC4100 / BW2952): hchA (C4ZQN7; by sequence model)
- Escherichia coli (strain SE11): hchA (B6I112; by sequence model)
- Escherichia coli (strain SMS-3-5 / SECEC): hchA (B1LQP2; by sequence model)
- Escherichia coli (strain UTI89 / UPEC): hchA (Q1RAH5; by sequence model)
- Escherichia coli O139:H28 (strain E24377A / ETEC): hchA (A7ZN88; by sequence model)
- Escherichia coli O157:H7: hchA (Q8XB78; by sequence model)
- Escherichia coli O157:H7 (strain EC4115 / EHEC): hchA (B5YSJ3; by sequence model)
- Escherichia coli O17:K52:H18 (strain UMN026 / ExPEC): hchA (B7NBV8; by sequence model)
- Escherichia coli O1:K1 / APEC: hchA (A1ACB2; by sequence model)
- Escherichia coli O45:K1 (strain S88 / ExPEC): hchA (B7MCM0; by sequence model)
- Escherichia coli O6:H1 (strain CFT073 / ATCC 700928 / UPEC): hchA (P59331; by sequence model)
- Escherichia coli O6:K15:H31 (strain 536 / UPEC): hchA (Q0TGM8; by sequence model)
- Escherichia coli O7:K1 (strain IAI39 / ExPEC): hchA (B7NRB5; by sequence model)
- Escherichia coli O8 (strain IAI1): hchA (B7M3A5; by sequence model)
- Escherichia coli O81 (strain ED1a): hchA (B7MWF3; by sequence model)
- Escherichia coli O9:H4 (strain HS): hchA (A8A1G6; by sequence model)
- Gallus gallus (Chicken): PARK7 (Q8UW59; by similarity)
- Mesocricetus auratus (Golden hamster): PARK7 (Q7TQ35; by similarity)
- Mus musculus (Mouse): Park7 (Q99LX0; by similarity)
- Pseudomonas aeruginosa (strain ATCC 15692 / DSM 22644 / CIP 104116 / JCM 14847 / LMG 12228 / 1C / PRS 101 / PAO1): hchA (Q9I4K0; by sequence model)
- Pseudomonas aeruginosa (strain LESB58): hchA (B7UX51; by sequence model)
- Pseudomonas aeruginosa (strain UCBPP-PA14): hchA (Q02IV5; by sequence model)
- Pyrococcus abyssi (strain GE5 / Orsay): PYRAB04690 (Q9V1F8; by similarity)
- Pyrococcus furiosus (strain ATCC 43587 / DSM 3638 / JCM 8422 / Vc1): pfpI (Q51732; curator inference; PMID:27530919)
- Pyrococcus horikoshii (strain ATCC 700860 / DSM 12428 / JCM 9974 / NBRC 100139 / OT-3): PH1704 (O59413; by similarity)
- Rattus norvegicus (Rat): Park7 (O88767; by similarity)
- Salmonella typhimurium (strain LT2 / SGSC1412 / ATCC 700720): yajL (P55880; by similarity)
- Shigella boydii serotype 18 (strain CDC 3083-94 / BS512): hchA (B2TWL8; by sequence model)
- Shigella flexneri: hchA (P59332; by sequence model)
- Shigella flexneri serotype 5b (strain 8401): hchA (Q0T3G3; by sequence model)
- Shigella sonnei (strain Ss046): hchA (Q3Z0M5; by sequence model)
- Staphylococcus aureus (strain COL): hchA (Q5HIC4; by sequence model)
- Staphylococcus aureus (strain JH1): hchA (A6TZ28; by sequence model)
- Staphylococcus aureus (strain JH9): hchA (A5IQA5; by sequence model)
- Staphylococcus aureus (strain MRSA252): hchA (Q6GJB7; by sequence model)
- Staphylococcus aureus (strain MSSA476): hchA (Q6GBT6; by sequence model)
- Staphylococcus aureus (strain MW2): hchA (Q8NXY2; by sequence model)
- Staphylococcus aureus (strain Mu3 / ATCC 700698): hchA (A7WYY0; by sequence model)
- Staphylococcus aureus (strain Mu50 / ATCC 700699): hchA (P64312; by sequence model)
- Staphylococcus aureus (strain N315): hchA (P64313; by sequence model)
- Staphylococcus aureus (strain NCTC 8325 / PS 47): hchA (Q2G0M7; by sequence model)
- Staphylococcus aureus (strain Newman): hchA (A6QEK3; by sequence model)
- Staphylococcus aureus (strain USA300 / TCH1516): hchA (A8YZP8; by sequence model)
- Staphylococcus aureus (strain USA300): hchA (Q2FJ89; by sequence model)
- Staphylococcus aureus (strain bovine RF122 / ET3-1): hchA (Q2YSB0; by sequence model)
- Thermococcus kodakarensis (strain ATCC BAA-918 / JCM 12380 / KOD1) (Pyrococcus kodakaraensis (strain KOD1)): TK1284 (Q5JGM7; by similarity)

Literature: PMID:25416785, PMID:26102038, PMID:21696459, PMID:26774339, PMID:7848303

Enzyme classification: EC 3.5.1.124, protein deglycase
Gene Ontology function: GO:0036524 protein deglycase activity
Cross-references: MetaCyc RXN-17630; KEGG R11562
Rhea entry RHEA:49548.
